Class: enzyme

Ligands:
Approved drug: belinostat (inhibitor, inhibition, non-selective; pKi 6.8; human; PMID 20139990)
Approved drug: givinostat (inhibitor, inhibition, non-selective; pKi 6.2; human; PMID 20139990)
Approved drug: romidepsin (inhibitor, inhibition; pKi 6.3; human; PMID 20139990)
Approved drug: vorinostat (inhibitor, inhibition; pKi 5.4; human; PMID 20139990)
CHR-3996 (inhibitor, inhibition; pIC50 6.7; human; PMID 21080647)
CUDC-101 (inhibitor, inhibition, non-selective; pIC50 7.9; human; PMID 20143778)
KA1010 (inhibitor, inhibition; pIC50 6.0; human; PMID 27222932)
SS-208 (inhibitor, inhibition; pIC50 5.2; human; PMID 31414801)
TMP269 (inhibitor, inhibition; pIC50 7.0; human; PMID 23524983)
dacinostat (inhibitor, inhibition, non-selective; pKi 6.4; human; PMID 20139990)
martinostat (inhibitor, inhibition; pIC50 6.4; human; PMID 25203558)
pracinostat (inhibitor, inhibition, non-selective; pIC50 7.3; human; PMID 20197387)
quisinostat (inhibitor, inhibition; pIC50 8.4; human; PMID 19861438)
scriptaid (inhibitor, inhibition; pKi 6.0; human; PMID 20139990)
trichostatin A (inhibitor, inhibition; pKi 6.6; human; PMID 20139990)

Target: histone deacetylase 5
Family: Histone deacetylases (HDACs)
Genes: human HDAC5; mouse Hdac5; rat Hdac5